Organism: Aspergillus novofumigatus IBT 16806
Core enzymes: NR-PKS

Genes, in cluster order
- nsrA (P174DRAFT_372038; XP_024680904.1): transcription factor NsrA
- nsrB (P174DRAFT_487776; XP_024680903.1): polyketide synthase NsrB
- nsrC (P174DRAFT_460891; XP_024680902.1): metallo-beta-lactamase-like thioesterase NsrC
- nsrD (P174DRAFT_373009; XP_024680901.1): anthrone oxygenase NsrD
- nsrE (P174DRAFT_372388; XP_024680900.1): decarboxylase NsrE
- nsrF (P174DRAFT_512934; XP_024680899.1): dioxygenase NsrF
- nsrG (P174DRAFT_512933; XP_024680898.1): methyltransferase NsrG
- nsrH (P174DRAFT_512932; XP_024680897.1): transcriptional coactivator NsrH
- nsrI (P174DRAFT_451670; XP_024680896.1): dehydratase NsrI
- nsrJ (P174DRAFT_460884; XP_024680895.1): short-chain dehydrogenase/reductase NsrJ
- nsrK (P174DRAFT_460883; XP_024680894.1): FAD-dependent monooxygenase NsrK
- nsrL (P174DRAFT_512929; XP_024680893.1): acetyltransferase NsrL
- nsrM (P174DRAFT_512928; XP_024680892.1): transcription factor NsrM
- nsrN (P174DRAFT_373375; XP_024680891.1): major facilitator superfamily transporter NsrN
- nsrO (P174DRAFT_421366; XP_024680890.1): short-chain dehydrogenase/reductase NsrO
- nsrP (P174DRAFT_372675; XP_024680889.1): cytochrome P450 monooxygenase NsrP
- nsrQ (P174DRAFT_407796; XP_024680888.1): isomerase NsrQ
- nsrR (P174DRAFT_371720; XP_024680887.1): short-chain dehydrogenase/reductase NsrR
- nsrS (P174DRAFT_442171; XP_024680886.1): isomerase NsrS

References: PMID 30394754, doi:10.1021/acs.orglett.8b03123

The cluster makes neosartorin (FunBGCs FBGC00017).